Relations of Homo sapiens IL17RA in PhosphoSitePlus, through Pathway Commons

IL17RA has its phosphorylation controlled by GSK3A [PMID 23749302, 26871944]; GSK3B [PMID 23749302, 26871944].